# NrdR regulon

Organism: Gluconobacter oxydans 621H
Source: RegPrecise 3
Regulator type: Transcription factor
Regulation mode: repressor
Size: 2 genes in 1 operons
Method: comparative genomics reconstruction; positions are relative to the first gene's start codon

Regulated operons:
- nrdA-nrdB. Site: CCACTATATCTAGGGC at -163 (score 5.2). Genes: nrdA (GOX1993): Ribonucleotide reductase of class Ia (aerobic), alpha subunit (EC 1.17.4.1); nrdB (GOX1994): Ribonucleotide reductase of class Ia (aerobic), beta subunit (EC 1.17.4.1).

Biological process: Deoxyribonucleotide biosynthesis
Effector: Deoxyribonucleotides
Regulator family: NrdR
Regulator locus tag: GOX2414
Regulog: NrdR - Rhodospirillales
